A human disease entry

## Genes
- (BVVLS1) SLC52A3 (solute carrier family 52 member 3)
- (BVVLS2) SLC52A2 (solute carrier family 52 member 2)

## Pathways
- Vitamin digestion and absorption (hsa04977)

This disease is Brown-Vialetto-Van Laere syndrome.
KEGG disease H01903
Category: Neurodegenerative disease

Brown-Vialetto-Van Laere Syndrome (BVVLS) is a rare neurological disorder characterized by bulbar palsies and sensorineural deafness. BVVLS is mainly associated with defective riboflavin transporters encoded by the SLC52A2 and SLC52A3 genes. It has been suggested that riboflavin supplementation can ameliorate the progression of this neurodegenerative condition.

## Parent group
- Infantile progressive bulbar palsy
- Riboflavin deficiency

## Classification
- Human diseases in ICD-11 classification > 20 Developmental anomalies > Multiple developmental anomalies or syndromes > LD2H  Syndromic genetic deafness

## Comment
- See also H00841 Infantile progressive bulbar palsy.

## Cross-references
- ICD-11: LD2H.Y
- MeSH: C537111
- OMIM: 211530 614707

## References
- Udhayabanu T et al. SLC52A2 [p.P141T] and SLC52A3 [p.N21S] causing Brown-Vialetto-Van Laere Syndrome in an Indian patient: First genetically proven case with mutations in two riboflavin transporters. Clin Chim Acta 462:210-214 (2016) doi:10.1016/j.cca.2016.09.022
- Haack TB et al. Impaired riboflavin transport due to missense mutations in SLC52A2 causes Brown-Vialetto-Van Laere syndrome. J Inherit Metab Dis 35:943-8 (2012) doi:10.1007/s10545-012-9513-y
- Foley AR et al. Treatable childhood neuronopathy caused by mutations in riboflavin transporter RFVT2. Brain 137:44-56 (2014) doi:10.1093/brain/awt315
